Kinetic measurements of one enzymatic reaction
Colletotrichum lindemuthianum: chitin deacetylase (EC 3.5.1.41), CDA (Q6DWK3). Source: Subsite structure of the endo-type chitin deacetylase from a deuteromycete, Colletotrichum lindemuthianum: an investigation using steady-state kinetic analysis and MS (PMID 12775215).
  - forward direction; rate law Michaelis-Menten; recombinant; pH 8.5, 30 °C; concentration(unknown compound) 0.055 mg/ml, concentration(beta-1,4-Tri-(N-acetyl-D-glucosamine)) 0.0005 to 0.013 M, kcat 6 ± 1 s^-1, kcat/Km(beta-1,4-Tri-(N-acetyl-D-glucosamine)) 1400 ± 400 M^-1 s^-1, Km(beta-1,4-Tri-(N-acetyl-D-glucosamine)) 0.0043 ± 0.0001 M

Reaction: H2O + beta-1,4-Tri-(N-acetyl-D-glucosamine) <-> Acetate + beta-1,4-Di-(N-acetyl-D-glucosaminyl)-D-glucosamine (SABIO-RK)